Caption: Plausible biosynthetic pathway of the five polyketide secondary metabolites from E. sorghinum.
Paper: Anti-inflammatory, Antiplatelet Aggregation, and Antiangiogenesis Polyketides from Epicoccum sorghinum: Toward an Understating of Its Biological Activities and Potential Applications. Chi-Ying Li, et al. ACS Omega. 2020 May 19;5(19):11092-11099. PMC7241018, Figure 5
Pathway figure: Plausible biosynthetic pathway of the five polyketide secondary metabolites from E
